alpha-L-arabinopyranose (cpd30755) in ModelSEED biochemistry

formula C5H10O5, charge 0, mass 150.0; SMILES O[C@@H]1[C@@H](O)[C@@H](O)CO[C@H]1O; InChIKey SRBFZHDQGSBBOR-QMKXCQHVSA-N

Synonyms: ALPHA-L-ARABINOSE; WURCS=2.0/1,1,0/[a211h-1a_1-5]/1/; alpha-L-arabinopyanose; arabinose

MetaCyc ARABINOSE; ChEBI 46987

Formed in:
- H2O [inside] + ATP [inside] + alpha-L-arabinopyranose [outside] => ADP [inside] + Phosphate [inside] + H+ [inside] + alpha-L-arabinopyranose [inside] (rxn18363, EC 3.6.3.17)
- H+ [outside] + alpha-L-arabinopyranose [outside] <=> H+ [inside] + alpha-L-arabinopyranose [inside] (rxn29024)
- H+ [outside] + alpha-L-arabinopyranose [inside] <=> H+ [inside] + alpha-L-arabinopyranose [outside] (rxn29097)
- alpha-L-arabinopyranose [outside] <=> alpha-L-arabinopyranose [inside] (rxn29375)
Consumed in:
- PC00003 + alpha-L-arabinopyranose <=> CPLX-172 (rxn28641)
- NADP + alpha-L-arabinopyranose <=> NADPH + H+ + L-Arabinono-1,4-lactone (rxn37366, EC 1.1.1.46)
- NAD + alpha-L-arabinopyranose <=> NADH + H+ + L-Arabinono-1,4-lactone (rxn37367, EC 1.1.1.46)
- alpha-L-arabinopyranose <=> beta-L-arabinopyranose (rxn55442)
- NAD-P-OR-NOP + alpha-L-arabinopyranose <=> H+ + L-Arabinono-1,4-lactone + NADH-P-OR-NOP (rxn59518)